Pathway figure: Schematic model of the FeMo-co biosynthetic pathway showing the convergence of FeMo-co biosynthetic precursors ([Fe6-S9-X], [MoFe3S4] and homocitrate) into a central node composed of the NifEN and NifH proteins
Paper: Molybdenum Trafficking for Nitrogen Fixation. Jose A. Hernandez, et al. Biochemistry. ;48(41):9711-9721. PMC2999624, F3
Automatic matches of the figure's words to Homo sapiens gene names (unchecked): TCEA1, NFU1, NFS1

Caption: Schematic model of the FeMo-co biosynthetic pathway showing the convergence of FeMo-co biosynthetic precursors ([Fe6-S9-X], [MoFe3S4] and homocitrate) into a central node composed of the NifEN and NifH proteins. The [Fe-S] cluster biosynthetic branch involves the activities of NifS, NifU, NifB and NifX; the molybdenum branch involves the activity of NifQ; and the homocitrate is synthesized by NifV. The NifEN protein catalyzes the conversion of NifB-co into the VK-cluster, whereas the incorporation of molybdenum into FeMo-co – and probably that of homocitrate– requires the concerted activities of NifEN and NifH. Completed FeMo-co is then transferred by NafY to the cofactor-deficient apo-NifDK protein to generate active Mo-nitrogenase.
